Sigmar1 (MGI:MGI:1195268)
Organism: Mus musculus
Type: Gene Ontology causal activity model

Annotated activities:
- Sigmar1 has G protein-coupled opioid receptor activity [PMID 28350844]
- Sigmar1 has mu-type opioid receptor binding [PMID 28350844]
- B7ZJH6 has mu-type opioid receptor binding [PMID 28350844]
- B7ZJH7 has mu-type opioid receptor binding [PMID 28350844]
- B7ZJH8 has mu-type opioid receptor binding [PMID 28350844]
- B7ZJH9 has mu-type opioid receptor binding [PMID 28350844]
- B7ZJH7 has not G protein-coupled opioid receptor activity [PMID 28350844]
- B7ZJH8 has not G protein-coupled opioid receptor activity [PMID 28350844]
- B7ZJH9 has not G protein-coupled opioid receptor activity [PMID 28350844]
- B7ZJH6 has not G protein-coupled opioid receptor activity [PMID 28350844]
- Sigmar1 has not G protein-coupled opioid receptor activity [PMID 28350844]
- Sigmar1 has signaling receptor activity [PMID 14622179]